EC 6.3.2.8: UDP-N-acetylmuramate-L-alanine ligase (BRENDA) (part 2 of 3)
Reaction: ATP + UDP-N-acetyl-alpha-D-muramate + L-alanine = ADP + phosphate + UDP-N-acetyl-alpha-D-muramoyl-L-alanine

Deng, G.; Gu, R.F.; Marmor, S.; Fisher, S.L.; Jahic, H.; Sanyal, G. Development of an LC-MS based enzyme activity assay for MurC: application to evaluation of inhibitors and kinetic analysis (2004), J. Pharm. Biomed. Anal., 35, 817-828.
Organisms: Escherichia coli
Natural substrates and products: ATP + UDP-N-acetylmuramate + L-alanine -> ADP + phosphate + UDP-N-acetylmuramoyl-L-alanine
Inhibitors (-): ADP; beta-gamma-methyleneadenosine 5'-triphosphate; UDP-2-(acetylamino)-4-O-[[(2-carboxypropyl)(hydroxy)phosphoryl]methyl]-2-deoxy-alpha-D-glucopyranose
KM: 0.0229 mM for L-alanine; 0.0343 mM for UDP-N-acetylmuramate; 0.0638 mM for ATP
Localisation: cytoplasm
pH range: 5.5-10.5
Names used: MurC; UNAM:Ala ligase

Spraggon, G.; Schwarzenbacher, R.; Kreusch, A.; Lee, C.C.; Abdubek, P.; Ambing, E.; Biorac, T.; Brinen, L.S.; Canaves, J.M.; Cambell, J.; Chiu, H.J.; Dai, X.; Deacon, A.M.; DiDonato, M.; Elsliger, M.A.; Eshagi, S.; Floyd, R.; Godzik, A.et al. Crystal structure of an Udp-n-acetylmuramate-alanine ligase MurC from Thermotoga maritima at 2.3.ANG. resolution (2004), Proteins, 55, 1078-1081.
Organisms: Thermotoga maritima, Thermotoga maritima MSB8 / DSM 3109 / ATCC 43589
Protein: murC (Q9WY73) [Thermotoga maritima, Thermotoga maritima MSB8 / DSM 3109 / ATCC 43589]
Natural substrates and products: ATP + UDP-N-acetylmuramate + L-alanine -> ADP + phosphate + UDP-N-acetylmuramoyl-L-alanine [Thermotoga maritima, Thermotoga maritima MSB8 / DSM 3109 / ATCC 43589]
Localisation: cytoplasm [Thermotoga maritima]
Molecular weight: 51740 Da (calculated) [Thermotoga maritima]
Cloning: expression of TM0231 in Escherichia coli DL41 [Thermotoga maritima]
Names used: MurC [Thermotoga maritima]

Deva, T.; Baker, E.N.; Squire, C.J.; Smith, C.A. Structure of Escherichia coli UDP-N-acetylmuramoyl:L-alanine ligase (MurC) (2006), Acta Crystallogr. Sect. D, 62, 1466-1474.
Organisms: Escherichia coli
Protein: murC (P17952)
Crystal structure: crystal structure of Escherichia coli UDP-N-acetylmuramoyl:L-alanine ligase determined to 2.6 A resolution. The structure is solved by multiwavelength anomalous diffraction methods from a single selenomethionine-substituted crystal and refined to a crystallographic R factor of 0.212. Crystals of both native and SeMet-substituted EcMurC belong to space group P2(1)2(1)2(1), with unit-cell parameters a = 73.9 A, b = 93.6 A, c = 176.8 A. The SeMet crystals give the best quality diffraction data
Names used: MurC; UDP-N-acetylmuramoyl:L-alanine ligase

Sink, R.; Kovac, A.; Tomasi?, T.; Rupnik, V.; Boniface, A.; Bostock, J.; Chopra, I.; Blanot, D.; Masic, L.P.; Gobec, S.; Zega, A. Synthesis and biological evaluation of N-acylhydrazones as inhibitors of MurC and MurD ligases (2008), ChemMedChem, 3, 1362-1370.
Organisms: Escherichia coli
Natural substrates and products: ATP + UDP-N-acetylmuramate + L-alanine -> ADP + phosphate + UDP-N-acetylmuramoyl-L-alanine; the Mur ligases constitute a series of four ATP-dependent enzymes, MurC to Mur, that are responsible for the stepwise addition of the pentapeptide side chain onto the D-lactoyl group of the uridine diphosphate-N-acetylmuramic acid initially formed via MurA and MurB, MurC catalyzes the additon of the first amino acid L-alanine. All of the Mur ligases catalyze the formation of an amide or peptide bond through the same reaction mechanism via a tetrahedral intermediate, overview
Cofactors: ATP
Metals and ions: Mg2+
Inhibitors (-): 1H-indazole-3-carbohydrazide; 2-(4-{[(E)-2-(1H-indazol-3-ylcarbonyl)hydrazono]methyl} phenoxy) acetic acid (complete inhibition at 0.5 mM); 2-phenyl-1,3-thiazole-5-carbohydrazide; 2-phenyl-N'-[(E)-(2,3,4-trihydroxyphenyl)methylidene]-1,3-thiazole-5-carbohydrazide (18% inhibition at 0.25 mM); 2-[4-({(E)-2-[(4-methyl-1,3-thiazol-5-yl)carbonyl]hydrazono} methyl)phenoxy]acetic acid (complete inhibition at 0.5 mM); 4-({(E)-2-[(4-methyl-1,3-thiazol-5-yl)carbonyl]hydrazono} methyl)benzoic acid (94% inhibition at 0.5 mM); 4-methyl-1,3-thiazole-5-carbohydrazide; 4-methyl-N'-[(E)-(2,3,4-trihydroxyphenyl)methylidene]-1,3-thiazole-5-carbohydrazide (26% inhibition at 0.5 mM); 4-methyl-N'-[(E)-(2-phenyl-1,3-thiazol-4-yl)methylidene]-1,3-thiazole-5-carbohydrazide (complete inhibition at 0.5 mM); 4-{[(E)-2-(1H-indazol-3-ylcarbonyl)hydrazono]methyl}benzoic acid (complete inhibition at 0.5 mM); benzohydrazide; methyl4-({(E)-2-[(4-methyl-1,3-thiazol-5-yl)carbonyl]hydrazono}methyl)benzoate (95% inhibition at 0.5 mM); methyl4-{[(E)-2-(1H-indazol-3-ylcarbonyl)hydrazono]methyl} benzoate (complete inhibition at 0.5 mM); inhibitor design and synthesis, mass spectrometric analysis, ligand molecular docking calculations, inhibitory potency, MIC values lay above 0.128 mg/ml, overview; N'-[(E)-(2,3,4-trihydroxyphenyl)methylidene]-1H-indazole-3-carbohydrazide (42% inhibition at 0.25 mM); N'-[(E)-(2,3,4-trihydroxyphenyl)methylidene]benzohydrazide (64% inhibition at 0.10 mM); N'-[(E)-(2,4-dihydroxyphenyl)methylidene]-1H-indazole-3-carbohydrazide (74% inhibition at 0.25 mM); N'-[(E)-(2-hydroxyphenyl)methylidene]-1H-indazole-3-carbohydrazide (complete inhibition at 0.25 mM); N'-[(E)-(2-phenyl-1,3-thiazol-4-yl)methylidene]-1H-indazole-3-carbohydrazide (78% inhibition at 0.10 mM); N'-[(E)-(2-phenyl-1,3-thiazol-4-yl)methylidene]benzohydrazide (70% inhibition at 0.25 mM); N'-[(E)-(3,4-dihydroxyphenyl)methylidene]-1H-indazole-3-carbohydrazide (36% inhibition at 0.5 mM); N'-[(E)-(3,4-dihydroxyphenyl)methylidene]-4-methyl-1,3-thiazole-5-carbohydrazide (95% inhibition at 0.5 mM); N'-[(E)-(3,4-dihydroxyphenyl)methylidene]benzohydrazide (complete inhibition at 0.5 mM); N'-[(E)-(3,4-dimethoxyphenyl)methylidene]-1H-indazole-3-carbohydrazide (complete inhibition at 0.5 mM); N'-[(E)-(3,4-dimethoxyphenyl)methylidene]-4-methyl-1,3-thiazole-5-carbohydrazide (complete inhibition at 0.5 mM); N'-[(E)-(3,4-dimethoxyphenyl)methylidene]benzohydrazide (97% inhibition at 0.5 mM); N'-[(E)-(3,5-dichloro-2-hydroxyphenyl)methylidene]-4-methyl-1,3-thiazole-5-carbohydrazide (43% inhibition at 0.25 mM); N'-[(E)-(3-hydroxy-4-methoxyphenyl)methylidene] benzohydrazide (92% inhibition at 0.5 mM); N'-[(E)-(3-hydroxy-4-methoxyphenyl)methylidene]-1H-indazole-3-carbohydrazide (67% inhibition at 0.25 mM); N'-[(E)-(4-cyanophenyl)methylidene]-1H-indazole-3-carbohydrazide (complete inhibition at 0.25 mM); N'-[(E)-(4-cyanophenyl)methylidene]benzohydrazide (complete inhibition at 0.25 mM); N'-[(E)-(4-nitrophenyl)methylidene]-1H-indazole-3-carbohydrazide (91% inhibition at 0.5 mM); N'-[(E)-1H-indol-3-ylmethylidene]-1H-indazole-3-carbohydrazide (complete inhibition at 010 mM); N'-[(E)-1H-indol-3-ylmethylidene]benzohydrazide (93% inhibition at 0.5 mM); N'-{(E)-[4-(dimethylamino)phenyl]methylidene}-1H-indazole-3-carbohydrazide (95% inhibition at 0.25 mM); N'-{(E)-[4-(dimethylamino)phenyl]methylidene}-4-methyl-1,3-thiazole-5-carbohydrazide (97% inhibition at 0.25 mM); N'-{(E)-[4-(dimethylamino)phenyl]methylidene}benzohydrazide (complete inhibition at 0.25 mM); N-[(E)-(2,4-dihydroxyphenyl)methylidene]benzohydrazide (complete inhibition at 0.5 mM)
IC50: 0.032 mM for 2-phenyl-N'-[(E)-(2,3,4-trihydroxyphenyl)methylidene]-1,3-thiazole-5-carbohydrazide (pH 8.0, 37°C); 0.123 mM for 1H-indazole-3-carbohydrazide (pH 8.0, 37°C)
pH optimum: 8 (malachite green assay at); 8.6 (radioactive assay at)
Temperature optimum: 37 °C (assay at)
Cloning: MurC, overexpression in Escherichia coli strain JM83
Purification: recombinant MurC from Escherichia coli strain JM83 by anion exchange chromatography
Names used: MurC

Fiuza, M.; Canova, M.J.; Patin, D.; Letek, M.; Zanella-Cleon, I.; Becchi, M.; Mateos, L.M.; Mengin-Lecreulx, D.; Molle, V.; Gil, J.A. The MurC ligase essential for peptidoglycan biosynthesis is regulated by the serine/threonine protein kinase PknA in Corynebacterium glutamicum (2008), J. Biol. Chem., 283, 36553-36563.
Organisms: Corynebacterium glutamicum
Protein: gene murC
Natural substrates and products: ATP + UDP-N-acetylmuramate + L-alanine -> ADP + phosphate + UDP-N-acetylmuramoyl-L-alanine (MurC is essential for peptidoglycan biosynthesis and is responsible of the addition of the first residue L-alanine onto the nucleotide precursor UDP-MurNAc. It is regulated by the serine/threonine protein kinase PknA, overview); regulation by reversible phosphorylation, overview
Substrates and products: ATP + UDP-N-acetylmuramate + L-alanine -> ADP + phosphate + UDP-N-acetylmuramoyl-L-alanine
Cofactors: ATP
Metals and ions: Mg2+
Post-translational modification: phosphoprotein (MurC is phosphorylated in vitro by the PknA protein kinase, but not by PknG kinase, exclusively on threonine residues, which has regulatory function, mutation of the phosphorylation site threonine residues impairs enzyme activity, double phosphorylation of the activation loop residues Thr179 and Thr181 is necessary for full kinase activity)
Variants: mutation of the phosphorylation site threonine residues highly impairs enzyme activity; T362A/T365A/T51A (site-directed mutagenesis, the mutant shows impaired activity); T362A/T365A/T51A/T120A (site-directed mutagenesis, the mutant shows impaired activity); T362A/T365A/T51A/T120A/T167A (site-directed mutagenesis, the mutant shows impaired activity); T362A/T365A/T51A/T120A/T167A/T133A (site-directed mutagenesis, the mutant shows impaired activity)
Subunits: x * 52000, recombinant detagged enzyme, SDS-PAGE
Molecular weight: 52000 Da (x * 52000, recombinant detagged enzyme, SDS-PAGE)
pH optimum: 8.6 (assay at)
Temperature optimum: 37 °C (assay at)
Cloning: gene murC, expression of N-terminally His-tagged wild-type and mutant enzymes as soluble proteins in Escherichia coli strain BL21(DE3), cloning in Corynebacterium glutamicum strain ATCC 13869
Purification: recombinant His-tagged wild-type and mutant enzymes from Escherichia coli strain BL21(DE3), the His-tag is cleaved off by TEV protease
Names used: MurC ligase

Frlan, R.; Kovac, A.; Blanot, D.; Gobec, S.; Pecar, S.; Obreza, A. Design and synthesis of novel N-benzylidenesulfonohydrazide inhibitors of MurC and MurD as potential antibacterial agents (2008), Molecules, 13, 11-30.
Organisms: Escherichia coli
Natural substrates and products: ATP + UDP-N-acetylmuramate + L-alanine -> ADP + phosphate + UDP-N-acetylmuramoyl-L-alanine
Cofactors: ATP
Metals and ions: Mg2+
Inhibitors (-): (5Z)-5-([2-[(4-chlorobenzyl)sulfanyl]-5-nitrophenyl]methylidene)-2-thioxo-1,3-thiazolidin-4-one; (5Z)-5-([4-[(E)-2-phenylethenyl]phenyl]methylidene)-2-thioxo-1,3-thiazolidin-4-one; 2-([2-(2-naphthylsulfonyl)hydrazono)methyl]phenyl 2-nitrobenzenesulfonate (55% inhibition at 0.05 mM); 2-([2-(2-naphthylsulfonyl)hydrazono)methyl]phenyl 3-nitrobenzenesulfonate (65% inhibition at 0.05 mM); 2-([2-(2-naphthylsulfonyl)hydrazono)methyl]phenyl 4-nitrobenzenesulfonate (75% inhibition at 0.10 mM); 2-([2-(naphthalen-2-ylsulfonyl)hydrazono]methyl)phenyl 2-(benzo[d][1,3]dioxol-5-yl)acetate (57% inhibition at 0.10 mM); 2-bromo-N-(4-([2-(2-naphthylsulfonyl)hydrazono]methyl)phenyl)benzamide (41% inhibition at 0.10 mM); 3-bromo-N-(4-([2-(2-naphthylsulfonyl)hydrazono]methyl)phenyl)benzamide; 4-cyano-N-(4-([2-(2-naphthylsulfonyl)hydrazono]methyl)phenyl)benzamide (91% inhibition at 0.05 mM); benzylidene rhodanines (possess MurC inhibitory activity in the low micromolar range); design and synthesis of N-benzylidenesulfonohydrazide inhibitors of MurC as antibacterial agents; N'-((2-[(2-nitrobenzyl)oxy]phenyl)methylidene)-2-naphthalenesulfonohydrazide (30% inhibition at 0.10 mM); N'-((2-[(3-nitrobenzyl)oxy]phenyl)methylidene)-2-naphthalenesulfonohydrazide (36% inhibition at 0.05 mM); N'-((2-[(4-cyanobenzyl)oxy]phenyl)methylidene)(2-fluorophenyl)methanesulfonohydrazide (59% inhibition at 0.10 mM); N'-((2-[(4-cyanobenzyl)oxy]phenyl)methylidene)(phenyl)methanesulfonohydrazide (complete inhibition at 0.10 mM); N'-((2-[(4-cyanobenzyl)oxy]phenyl)methylidene)-2-naphthalenesulfonohydrazide (36% inhibition at 0.10 mM); N'-((2-[(4-cyanobenzyl)oxy]phenyl)methylidene)-2-nitrobenzenesulfonohydrazide (95% inhibition at 0.01 mM); N'-((2-[(4-cyanobenzyl)oxy]phenyl)methylidene)-3-nitrobenzenesulfonohydrazide; N'-((2-[(4-cyanobenzyl)oxy]phenyl)methylidene)[4-(trifluoromethyl)phenyl]methanesulfonohydrazide; N'-((3-[(3-nitrobenzyl)oxy]phenyl)methylidene)-2-naphthalenesulfonohydrazide (58% inhibition at 0.05 mM); N-(2-([2-(2-naphthylsulfonyl)hydrazono]methyl)phenyl)-3,5-dinitrobenzamide (51% inhibition at 0.10 mM); N-(2-([2-(2-naphthylsulfonyl)hydrazono]methyl)phenyl)-4-nitrobenzamide; N-(4-([2-(2-naphthylsulfonyl)hydrazono]methyl)phenyl)-2-naphthamide; N-(4-([2-(2-naphthylsulfonyl)hydrazono]methyl)phenyl)-2-nitrobenzamide; N-(4-([2-(2-naphthylsulfonyl)hydrazono]methyl)phenyl)-3,5-dinitrobenzamide (72% inhibition at 0.10 mM); N-(4-([2-(2-naphthylsulfonyl)hydrazono]methyl)phenyl)-4-nitrobenzamide (71% inhibition at 0.05 mM); N-(4-([2-(2-naphthylsulfonyl)hydrazono]methyl)phenyl)benzamide (97% inhibition at 0.10 mM)
IC50: 0.018 mM for (5Z)-5-([4-[(E)-2-phenylethenyl]phenyl]methylidene)-2-thioxo-1,3-thiazolidin-4-one (pH 8.0, 37°C); 0.027 mM for N-(2-([2-(2-naphthylsulfonyl)hydrazono]methyl)phenyl)-4-nitrobenzamide (pH 8.0, 37°C); 0.027 mM for (5Z)-5-([2-[(4-chlorobenzyl)sulfanyl]-5-nitrophenyl]methylidene)-2-thioxo-1,3-thiazolidin-4-one (pH 8.0, 37°C); 0.03 mM for 3-bromo-N-(4-([2-(2-naphthylsulfonyl)hydrazono]methyl)phenyl)benzamide (pH 8.0, 37°C); 0.031 mM for N-(4-([2-(2-naphthylsulfonyl)hydrazono]methyl)phenyl)-2-naphthamide (pH 8.0, 37°C); 0.051 mM for N-(4-([2-(2-naphthylsulfonyl)hydrazono]methyl)phenyl)-2-nitrobenzamide (pH 8.0, 37°C)
pH optimum: 8 (assay at)
Temperature optimum: 37 °C (assay at)
Names used: MurC; UDP-MurNAc:L-Ala ligase

Anuradha, C.M.; Mulakayala, C.; Babajan, B.; Naveen, M.; Rajasekhar, C.; Kumar, C.S. Probing ligand binding modes of Mycobacterium tuberculosis MurC ligase by molecular modeling, dynamics simulation and docking (2009), J. Mol. Model., 16, 77-85.
Organisms: Mycobacterium tuberculosis
Crystal structure: construction of 3-D structure using templates PDB codes 1GQQ and 1P31. Residues G125, K126, R331, and R332 within the binding pocket are important in ligand and substrate binding affinity and selectivity

Patin, D.; Boniface, A.; Kovac, A.; Hervé, M.; Dementin, S.; Barreteau, H.; Mengin-Lecreulx, D.; Blanot, D. Purification and biochemical characterization of Mur ligases from Staphylococcus aureus (2010), Biochimie, 92, 1793-1800.
Organisms: Staphylococcus aureus
Substrates and products: ATP + UDP-N-acetylmuramate + 2-amino-N-butyric acid -> ADP + phosphate + UDP-N-acetylmuramoyl-2-amino-N-butyric acid; ATP + UDP-N-acetylmuramate + L-Ala -> ADP + phosphate + UDP-N-acetylmuramoyl-L-Ala (accepts L-Ala, L-Ser and Gly as substrates, with a strong preference for L-Ala)
Metals and ions: Mg2+ (required, optimal concentration 5 mM)
KM: 0.28 mM for UDP-N-acetylmuramate (pH 8.6, 37°C); 0.44 mM for L-Ala (pH 8.6, 37°C); 2 mM for ATP (pH 8.6, 37°C)
pH optimum: 8.2-8.8
Cloning: expression in Escherichia coli
Purification: recombinant protein

Tomasic, T.; Kovac, A.; Klebe, G.; Blanot, D.; Gobec, S.; Kikelj, D.; Masic, L.P. Virtual screening for potential inhibitors of bacterial MurC and MurD ligases (2012), J. Mol. Model., 18, 1063-1072.
Organisms: Escherichia coli
Protein: murC (P17952)
Inhibitors (-): 2-((4-[(2S)-butan-2-ylamino]-6-(ethylamino)-1,3,5-triazin-2-yl)sulfanyl)-N-(2-chlorophenyl)acetamide (0.5 mM, 26% inhibition); 4-([(5-methyl-1,3,4-thiadiazol-2-yl)sulfanyl]methyl)-6-(naphthalen-2-ylmethyl)-1,3,5-triazin-2-amine (0.5 mM, 30% inhibition); 6-([(1,1-dioxidotetrahydrothiophen-3-yl)sulfanyl]methyl)-N-(2-phenylethyl)-1,3,5-triazine-2,4-diamine (0.25 mM, 32% inhibition); 6-[(1-methyl-1H-imidazol-2-yl)sulfanyl]-N,N'-diphenyl-1,3,5-triazine-2,4-diamine (0.5 mM, 36% inhibition)

Shanmugam, A.; Natarajan, J. Comparative modeling of UDP-N-acetylmuramoyl-glycyl-D-glutamate-2,6-diaminopimelate ligase from Mycobacterium leprae and analysis of its binding features through molecular docking studies (2012), J. Mol. Model., 18, 115-125.
Organisms: Mycobacterium leprae
Protein: murC (P57994)
Reaction and mechanism: ATP + UDP-N-acetyl-alpha-D-muramate + L-alanine = ADP + phosphate + UDP-N-acetyl-alpha-D-muramoyl-L-alanine (Mur ligase reaction mechanism, overview)
Natural substrates and products: ATP + UDP-N-acetylmuramate + L-alanine -> ADP + phosphate + UDP-N-acetylmuramoyl-L-alanine
Cofactors: ATP
Metals and ions: Mg2+ (required)
Function: MurC substrate binding site structures and three-dimensional structure modeling by homology modeling method, structure comparisons of Mur ligases, detailed overview. Identification of residues playing an important role in the catalytic activity of each of the Mur enzymes, docking of enzyme and substrate and ATP
Subunits: MurC domain structure and three-dimensional structure modeling by homology modeling method, structure comparisons of Mur ligases, overview
Names used: MurC

Rausch, S.; Haenchen, A.; Denisiuk, A.; Loehken, M.; Schneider, T.; Suessmuth, R. Feglymycin is an inhibitor of the enzymes MurA and MurC of the peptidoglycan biosynthesis pathway (2011), ChemBioChem, 12, 1171-1173.
Organisms: Escherichia coli, Staphylococcus aureus
Protein: gene murC [Escherichia coli, Staphylococcus aureus]
Natural substrates and products: ATP + UDP-N-acetylmuramate + L-alanine -> ADP + phosphate + UDP-N-acetylmuramoyl-L-alanine [Staphylococcus aureus, Escherichia coli]
Cofactors: ATP [Staphylococcus aureus, Escherichia coli]
Inhibitors (-): feglymycin (isolated from Streptomyces sp. DSM 11171, 13-mer peptide, noncompetitive inhibition, the inhibition is fully reversible after dilution) [Escherichia coli, Staphylococcus aureus]
Ki: 0.0003 mM for feglymycin (pH not specified in the publication, 25°C) [Escherichia coli]; 0.001 mM for feglymycin (pH not specified in the publication, 25°C) [Staphylococcus aureus]
Temperature optimum: 25 °C (assay at) [Staphylococcus aureus, Escherichia coli]
Names used: MurC [Staphylococcus aureus, Escherichia coli]

Munshi, T.; Gupta, A.; Evangelopoulos, D.; Guzman, J.D.; Gibbons, S.; Keep, N.H.; Bhakta, S. Characterisation of ATP-dependent Mur ligases involved in the biogenesis of cell wall peptidoglycan in Mycobacterium tuberculosis (2013), PLoS ONE, 8, e60143.
Organisms: Mycobacterium tuberculosis, Mycobacterium tuberculosis H37Rv
Protein: gene murC [Mycobacterium tuberculosis, Mycobacterium tuberculosis H37Rv]
Natural substrates and products: ATP + UDP-N-acetylmuramate + L-alanine -> ADP + phosphate + UDP-N-acetylmuramoyl-L-alanine [Mycobacterium tuberculosis, Mycobacterium tuberculosis H37Rv]
Substrates and products: ATP + UDP-N-acetylmuramate + glycine -> ADP + phosphate + UDP-N-acetylmuramoyl-glycine [Mycobacterium tuberculosis, Mycobacterium tuberculosis H37Rv]; ATP + UDP-N-acetylmuramate + L-serine -> ADP + phosphate + UDP-N-acetylmuramoyl-L-serine [Mycobacterium tuberculosis, Mycobacterium tuberculosis H37Rv]; MurC is able to incorporate glycine and L-Ala to UDP-MurNAc in Mycobacterium tuberculosis, the enzyme is highly specific for ATP and UDP-N-acetylmuramate, poor activity with ADP, GTP, CTP, UTP, and dTTP [Mycobacterium tuberculosis, Mycobacterium tuberculosis H37Rv]
Cofactors: ATP [Mycobacterium tuberculosis]
Metals and ions: Co2+ (can partially substitute for Mg2+) [Mycobacterium tuberculosis]; Mg2+ (required) [Mycobacterium tuberculosis]; Mn2+ (can substitute for Mg2+) [Mycobacterium tuberculosis]; Zn2+ (can partially substitute for Mg2+) [Mycobacterium tuberculosis]
KM: 0.0235 mM for UDP-N-acetylmuramate (pH 8.5, 37°C, recombinant enzyme) [Mycobacterium tuberculosis]; 0.043 mM for L-alanine (pH 8.5, 37°C, recombinant enzyme) [Mycobacterium tuberculosis]; 0.0677 mM for ATP (pH 8.5, 37°C, recombinant enzyme) [Mycobacterium tuberculosis]; 0.0997 mM for L-serine (pH 8.5, 37°C, recombinant enzyme) [Mycobacterium tuberculosis]; 0.1465 mM for glycine (pH 8.5, 37°C, recombinant enzyme) [Mycobacterium tuberculosis]
kcat: 1 s-1 for L-alanine (pH 8.5, 37°C, recombinant enzyme) [Mycobacterium tuberculosis]; 1.2 s-1 for L-serine (pH 8.5, 37°C, recombinant enzyme) [Mycobacterium tuberculosis]; 1.53 s-1 for glycine (pH 8.5, 37°C, recombinant enzyme) [Mycobacterium tuberculosis]
kcat/KM: 10.47 mM-1 s-1 for glycine (pH 8.5, 37°C, recombinant enzyme) [Mycobacterium tuberculosis]; 12.5 mM-1 s-1 for L-serine (pH 8.5, 37°C, recombinant enzyme) [Mycobacterium tuberculosis]; 15.1 mM-1 s-1 for ATP (pH 8.5, 37°C, recombinant enzyme) [Mycobacterium tuberculosis]; 23.9 mM-1 s-1 for L-alanine (pH 8.5, 37°C, recombinant enzyme) [Mycobacterium tuberculosis]; 44.8 mM-1 s-1 for UDP-N-acetylmuramate (pH 8.5, 37°C, recombinant enzyme) [Mycobacterium tuberculosis]
Function: protein-protein interaction network of MurC, D, E, and F synthetases, overview [Mycobacterium tuberculosis]; physiological function (ATP-dependent Mur ligases play essential roles in the biosynthesis of cell wall peptidoglycan as they catalyze the ligation of key amino acid residues to the stem peptide at the expense of ATP hydrolysis) [Mycobacterium tuberculosis]
Localisation: cell wall [Mycobacterium tuberculosis]
pH optimum: 8.5 [Mycobacterium tuberculosis]
Temperature optimum: 35-40 °C [Mycobacterium tuberculosis]
Thermal stability: 10-70 °C (purified recombinant His-tagged enzyme, stable up to 40°C, MurC activity diminishes at 45-70°C) [Mycobacterium tuberculosis]
Storage: 25°C, purified recombinant His-tagged enzyme, 50% loss of activity, 1 week [Mycobacterium tuberculosis]
Cloning: gene murC, located in the division/cell wall (dcw) cluster, identification of a promoter driving the co-transcription of mur synthetases along with key cell division genes such as ftsQ and ftsW, recombinant expression of His6-tagged enzyme in Escherichia coli BL21(DE3)/pLysS and Pseudomonas putida KT2442, subcloning in Escherichia coli strain DH5alpha. Coexpression of genes murC/D/E/F/nat and genes pknA, pknB, murI, dapF, ddlA, namH, Rv2160c, ftsW, ftsQ, ftsZ, sepF, wag31 in Mycobacterium smegmatis [Mycobacterium tuberculosis]
Names used: Mur ligase [Mycobacterium tuberculosis]; MurC [Mycobacterium tuberculosis]; MurC synthetase [Mycobacterium tuberculosis]

Hameed P, S.; Manjrekar, P.; Chinnapattu, M.; Humnabadkar, V.; Shanbhag, G.; Kedari, C.; Mudugal, N.V.; Ambady, A.; de Jonge, B.L.; Sadler, C.; Paul, B.; Sriram, S.; Kaur, P.; Guptha, S.; Raichurkar, A.; Fleming, P.; Eyermann, C.J.; McKinney, D.C.; Sambandamurthy, V.K.; Panda, M.; Ravishankar, S. Pyrazolopyrimidines establish MurC as a vulnerable target in Pseudomonas aeruginosa and Escherichia coli (2014), ACS Chem. Biol., 9, 2274-2282 .
Organisms: Escherichia coli, Pseudomonas aeruginosa, Pseudomonas aeruginosa Pae546
Natural substrates and products: ATP + UDP-N-acetyl-alpha-D-muramate + L-alanine -> ADP + phosphate + UDP-N-acetyl-alpha-D-muramoyl-L-alanine [Escherichia coli, Pseudomonas aeruginosa, Pseudomonas aeruginosa Pae546]
Cofactors: ATP [Escherichia coli, Pseudomonas aeruginosa]
Metals and ions: Mg2+ (required) [Escherichia coli, Pseudomonas aeruginosa]
Inhibitors (-): (1-[4-[(5-cyclopropyl-1H-pyrazol-3-yl)amino]-1H-pyrazolo[3,4-d]pyrimidin-6-yl]piperidin-2-yl)methanol [Escherichia coli, Pseudomonas aeruginosa]; (1R,2S)-1-([4-[(5-tert-butyl-1-methyl-1H-pyrazol-3-yl)amino]-1H-pyrazolo[3,4-d]pyrimidin-6-yl]amino)-2,3-dihydro-1H-inden-2-ol [Escherichia coli, Pseudomonas aeruginosa]; (2R)-2-([4-[(5-tert-butyl-1-methyl-1H-pyrazol-3-yl)amino]-1H-pyrazolo[3,4-d]pyrimidin-6-yl]amino)-2-(2-methoxypyridin-4-yl)ethan-1-ol [Escherichia coli, Pseudomonas aeruginosa]; (2R)-2-([4-[(5-tert-butyl-1-methyl-1H-pyrazol-3-yl)amino]-1H-pyrazolo[3,4-d]pyrimidin-6-yl]amino)-2-(3-chloropyridin-4-yl)ethan-1-ol [Escherichia coli, Pseudomonas aeruginosa]; (2R)-2-([4-[(5-tert-butyl-1-methyl-1H-pyrazol-3-yl)amino]-1H-pyrazolo[3,4-d]pyrimidin-6-yl]amino)-2-(3-fluorophenyl)ethan-1-ol [Escherichia coli, Pseudomonas aeruginosa]; (2R)-2-([4-[(5-tert-butyl-1-methyl-1H-pyrazol-3-yl)amino]-1H-pyrazolo[3,4-d]pyrimidin-6-yl]amino)-2-(3-methyl-1,2-oxazol-5-yl)ethan-1-ol [Escherichia coli, Pseudomonas aeruginosa]; (2R)-2-([4-[(5-tert-butyl-1-methyl-1H-pyrazol-3-yl)amino]-1H-pyrazolo[3,4-d]pyrimidin-6-yl]amino)-2-(4-methoxyphenyl)ethan-1-ol [Escherichia coli, Pseudomonas aeruginosa]; (2R)-2-([4-[(5-tert-butyl-1-methyl-1H-pyrazol-3-yl)amino]-1H-pyrazolo[3,4-d]pyrimidin-6-yl]amino)-2-(pyridin-2-yl)ethan-1-ol [Escherichia coli, Pseudomonas aeruginosa]; (2R)-2-([4-[(5-tert-butyl-1-methyl-1H-pyrazol-3-yl)amino]-1H-pyrazolo[3,4-d]pyrimidin-6-yl]amino)-2-(pyridin-3-yl)ethan-1-ol [Escherichia coli, Pseudomonas aeruginosa]; (2R)-2-([4-[(5-tert-butyl-1-methyl-1H-pyrazol-3-yl)amino]-1H-pyrazolo[3,4-d]pyrimidin-6-yl]amino)-2-cyclohexylethan-1-ol [Escherichia coli, Pseudomonas aeruginosa]; (2R)-2-([4-[(5-tert-butyl-1-methyl-1H-pyrazol-3-yl)amino]-1H-pyrazolo[3,4-d]pyrimidin-6-yl]amino)-2-phenylethan-1-ol [Escherichia coli, Pseudomonas aeruginosa]; (2R)-2-([4-[(5-tert-butyl-1-methyl-1H-pyrazol-3-yl)amino]-1H-pyrazolo[3,4-d]pyrimidin-6-yl]amino)-2-phenylethyl (2-aminoethyl)carbamate [Escherichia coli, Pseudomonas aeruginosa]; (2R)-2-([4-[(5-tert-butyl-1-methyl-1H-pyrazol-3-yl)amino]-1H-pyrazolo[3,4-d]pyrimidin-6-yl]amino)-2-phenylethyl (2-hydroxyethyl)carbamate [Escherichia coli, Pseudomonas aeruginosa]; (2R)-2-([4-[(5-tert-butyl-1-methyl-1H-pyrazol-3-yl)amino]-1H-pyrazolo[3,4-d]pyrimidin-6-yl]amino)-2-phenylethyl (2R)-2-(aminomethyl)morpholine-4-carboxylate [Escherichia coli, Pseudomonas aeruginosa]; (2R)-2-([4-[(5-tert-butyl-1-methyl-1H-pyrazol-3-yl)amino]-1H-pyrazolo[3,4-d]pyrimidin-6-yl]amino)-2-phenylethyl hydroxycarbamate [Escherichia coli, Pseudomonas aeruginosa]; (2R)-2-([4-[(5-tert-butyl-1-methyl-1H-pyrazol-3-yl)amino]-1H-pyrazolo[3,4-d]pyrimidin-6-yl]amino)-2-phenylethyl [(1,5-dihydroxy-4-oxo-1,4-dihydropyridin-2-yl)methyl]carbamate [Escherichia coli, Pseudomonas aeruginosa]; (2R)-2-([4-[(5-tert-butyl-1-methyl-1H-pyrazol-3-yl)amino]-1H-pyrazolo[3,4-d]pyrimidin-6-yl]amino)-2-phenylethyl [2-(3-oxopyrazolidin-1-yl)ethyl]carbamate [Escherichia coli, Pseudomonas aeruginosa]; (2R)-2-([4-[(5-tert-butyl-1-methyl-1H-pyrazol-3-yl)amino]-1H-pyrazolo[3,4-d]pyrimidin-6-yl]amino)-2-phenylethyl [[(4S)-3-methyl-2-oxoimidazolidin-4-yl]methyl]carbamate [Escherichia coli, Pseudomonas aeruginosa]; (2R)-2-([4-[(5-tert-butyl-1H-pyrazol-3-yl)amino]-1H-pyrazolo[3,4-d]pyrimidin-6-yl]amino)-2-cyclohexylethan-1-ol [Escherichia coli, Pseudomonas aeruginosa]; (2R)-2-cyclohexyl-2-[(4-[[5-(propan-2-yl)-1H-pyrazol-3-yl]amino]-1H-pyrazolo[3,4-d]pyrimidin-6-yl)amino]ethan-1-ol [Escherichia coli, Pseudomonas aeruginosa]; (2S)-2-([4-[(5-tert-butyl-1-methyl-1H-pyrazol-3-yl)amino]-1H-pyrazolo[3,4-d]pyrimidin-6-yl]amino)-2-cyclohexylethan-1-ol [Escherichia coli, Pseudomonas aeruginosa]; (2S)-2-([4-[(5-tert-butyl-1-methyl-1H-pyrazol-3-yl)amino]-1H-pyrazolo[3,4-d]pyrimidin-6-yl]amino)-2-phenylethan-1-ol [Escherichia coli, Pseudomonas aeruginosa]; (2S)-2-cyclohexyl-2-([4-[(5-cyclopropyl-1H-pyrazol-3-yl)amino]-1H-pyrazolo[3,4-d]pyrimidin-6-yl]amino)ethan-1-ol [Escherichia coli, Pseudomonas aeruginosa]
Inhibitors (-): (2S)-2-cyclohexyl-2-[(4-[[5-(propan-2-yl)-1H-pyrazol-3-yl]amino]-1H-pyrazolo[3,4-d]pyrimidin-6-yl)amino]ethan-1-ol [Escherichia coli, Pseudomonas aeruginosa]; 2-([4-[(5-tert-butyl-1-methyl-1H-pyrazol-3-yl)amino]-1H-pyrazolo[3,4-d]pyrimidin-6-yl]amino)-2-(oxan-4-yl)ethan-1-ol [Escherichia coli, Pseudomonas aeruginosa]; 2-([4-[(5-tert-butyl-1-methyl-1H-pyrazol-3-yl)amino]-1H-pyrazolo[3,4-d]pyrimidin-6-yl]amino)-3-methylbutan-1-ol [Escherichia coli, Pseudomonas aeruginosa]; a class of pyrazolopyrimidines with subnanomolar potency against both Escherichia coli and Pseudomonas aeruginosa MurC enzymes is constructed, which demonstrate a concomitant bactericidal activity against efflux-deficient strains. The compounds selectively inhibit peptidoglycan biosynthesis. In the presence of permeability enhancers such as colistin, pyrazolopyrimidines exhibit low micromolar MIC against the wild-type bacteria, thereby, indicating permeability and efflux as major challenges for this chemical series. Inhibitors evaluation and binding mode of pyrazolopyrimidines, docking study, overview [Escherichia coli]; a class of pyrazolopyrimidines with subnanomolar potency against both Escherichia coli and Pseudomonas aeruginosa MurC enzymes is constructed, which demonstrate a concomitant bactericidal activity against efflux-deficient strains. The compounds selectively inhibit peptidoglycan biosynthesis. In the presence of permeability enhancers such as colistin, pyrazolopyrimidines exhibit low micromolar MIC against the wild-type bacteria, thereby, indicating permeability and efflux as major challenges for this chemical series. Inhibitors evaluation and binding mode of pyrazolopyrimidines, docking study, overview. The antibiotics linezolid, erythromycin, meropenem, ampicillin, and ofloxacin modulate the MIC values of pyrazolopyrimidine compounds in strain Pae546 [Pseudomonas aeruginosa]
IC50: 0.0000005 mM for (1R,2S)-1-([4-[(5-tert-butyl-1-methyl-1H-pyrazol-3-yl)amino]-1H-pyrazolo[3,4-d]pyrimidin-6-yl]amino)-2,3-dihydro-1H-inden-2-ol (below, pH and temperature not specified in the publication) [Pseudomonas aeruginosa]; 0.0000005 mM for (2R)-2-([4-[(5-tert-butyl-1-methyl-1H-pyrazol-3-yl)amino]-1H-pyrazolo[3,4-d]pyrimidin-6-yl]amino)-2-(3-fluorophenyl)ethan-1-ol (below, pH and temperature not specified in the publication) [Pseudomonas aeruginosa]; 0.0000005 mM for (2R)-2-([4-[(5-tert-butyl-1-methyl-1H-pyrazol-3-yl)amino]-1H-pyrazolo[3,4-d]pyrimidin-6-yl]amino)-2-phenylethyl [[(4S)-3-methyl-2-oxoimidazolidin-4-yl]methyl]carbamate (below, pH and temperature not specified in the publication) [Pseudomonas aeruginosa]; 0.0000006 mM for (2R)-2-([4-[(5-tert-butyl-1-methyl-1H-pyrazol-3-yl)amino]-1H-pyrazolo[3,4-d]pyrimidin-6-yl]amino)-2-cyclohexylethan-1-ol (pH and temperature not specified in the publication) [Pseudomonas aeruginosa]; 0.0000006 mM for (2R)-2-([4-[(5-tert-butyl-1-methyl-1H-pyrazol-3-yl)amino]-1H-pyrazolo[3,4-d]pyrimidin-6-yl]amino)-2-phenylethyl (2R)-2-(aminomethyl)morpholine-4-carboxylate (pH and temperature not specified in the publication) [Pseudomonas aeruginosa]; 0.0000007 mM for (2R)-2-([4-[(5-tert-butyl-1-methyl-1H-pyrazol-3-yl)amino]-1H-pyrazolo[3,4-d]pyrimidin-6-yl]amino)-2-phenylethyl (2-aminoethyl)carbamate (pH and temperature not specified in the publication) [Pseudomonas aeruginosa]; 0.000001 mM for (2R)-2-([4-[(5-tert-butyl-1-methyl-1H-pyrazol-3-yl)amino]-1H-pyrazolo[3,4-d]pyrimidin-6-yl]amino)-2-phenylethan-1-ol (pH and temperature not specified in the publication) [Pseudomonas aeruginosa]; 0.000001 mM for (2R)-2-([4-[(5-tert-butyl-1-methyl-1H-pyrazol-3-yl)amino]-1H-pyrazolo[3,4-d]pyrimidin-6-yl]amino)-2-phenylethyl [(1,5-dihydroxy-4-oxo-1,4-dihydropyridin-2-yl)methyl]carbamate (pH and temperature not specified in the publication) [Escherichia coli]; 0.0000012 mM for (2R)-2-([4-[(5-tert-butyl-1-methyl-1H-pyrazol-3-yl)amino]-1H-pyrazolo[3,4-d]pyrimidin-6-yl]amino)-2-(2-methoxypyridin-4-yl)ethan-1-ol (pH and temperature not specified in the publication) [Pseudomonas aeruginosa]; 0.0000013 mM for (2R)-2-([4-[(5-tert-butyl-1-methyl-1H-pyrazol-3-yl)amino]-1H-pyrazolo[3,4-d]pyrimidin-6-yl]amino)-2-phenylethyl [(1,5-dihydroxy-4-oxo-1,4-dihydropyridin-2-yl)methyl]carbamate (pH and temperature not specified in the publication) [Pseudomonas aeruginosa]; 0.000002 mM for (1R,2S)-1-([4-[(5-tert-butyl-1-methyl-1H-pyrazol-3-yl)amino]-1H-pyrazolo[3,4-d]pyrimidin-6-yl]amino)-2,3-dihydro-1H-inden-2-ol (pH and temperature not specified in the publication) [Escherichia coli]; 0.000002 mM for (2R)-2-([4-[(5-tert-butyl-1-methyl-1H-pyrazol-3-yl)amino]-1H-pyrazolo[3,4-d]pyrimidin-6-yl]amino)-2-phenylethyl (2-hydroxyethyl)carbamate (pH and temperature not specified in the publication) [Pseudomonas aeruginosa]; 0.000003 mM for (2R)-2-([4-[(5-tert-butyl-1-methyl-1H-pyrazol-3-yl)amino]-1H-pyrazolo[3,4-d]pyrimidin-6-yl]amino)-2-phenylethyl (2-hydroxyethyl)carbamate (pH and temperature not specified in the publication) [Escherichia coli]; 0.000003 mM for (2R)-2-([4-[(5-tert-butyl-1-methyl-1H-pyrazol-3-yl)amino]-1H-pyrazolo[3,4-d]pyrimidin-6-yl]amino)-2-phenylethyl [[(4S)-3-methyl-2-oxoimidazolidin-4-yl]methyl]carbamate (pH and temperature not specified in the publication) [Escherichia coli]; 0.000004 mM for (2R)-2-([4-[(5-tert-butyl-1-methyl-1H-pyrazol-3-yl)amino]-1H-pyrazolo[3,4-d]pyrimidin-6-yl]amino)-2-(3-fluorophenyl)ethan-1-ol (pH and temperature not specified in the publication) [Escherichia coli]; 0.000004 mM for (2R)-2-([4-[(5-tert-butyl-1-methyl-1H-pyrazol-3-yl)amino]-1H-pyrazolo[3,4-d]pyrimidin-6-yl]amino)-2-(4-methoxyphenyl)ethan-1-ol (pH and temperature not specified in the publication) [Pseudomonas aeruginosa]; 0.000004 mM for (2R)-2-([4-[(5-tert-butyl-1-methyl-1H-pyrazol-3-yl)amino]-1H-pyrazolo[3,4-d]pyrimidin-6-yl]amino)-2-phenylethyl (2-aminoethyl)carbamate (pH and temperature not specified in the publication) [Escherichia coli]
IC50: 0.000005 mM for (2R)-2-([4-[(5-tert-butyl-1-methyl-1H-pyrazol-3-yl)amino]-1H-pyrazolo[3,4-d]pyrimidin-6-yl]amino)-2-phenylethan-1-ol (pH and temperature not specified in the publication) [Escherichia coli]; 0.000005 mM for (2R)-2-([4-[(5-tert-butyl-1-methyl-1H-pyrazol-3-yl)amino]-1H-pyrazolo[3,4-d]pyrimidin-6-yl]amino)-2-phenylethyl (2R)-2-(aminomethyl)morpholine-4-carboxylate (pH and temperature not specified in the publication) [Escherichia coli]; 0.000005 mM for (2S)-2-([4-[(5-tert-butyl-1-methyl-1H-pyrazol-3-yl)amino]-1H-pyrazolo[3,4-d]pyrimidin-6-yl]amino)-2-cyclohexylethan-1-ol (pH and temperature not specified in the publication) [Pseudomonas aeruginosa]; 0.000006 mM for (2R)-2-([4-[(5-tert-butyl-1-methyl-1H-pyrazol-3-yl)amino]-1H-pyrazolo[3,4-d]pyrimidin-6-yl]amino)-2-phenylethyl hydroxycarbamate (pH and temperature not specified in the publication) [Pseudomonas aeruginosa]; 0.000007 mM for (2R)-2-([4-[(5-tert-butyl-1-methyl-1H-pyrazol-3-yl)amino]-1H-pyrazolo[3,4-d]pyrimidin-6-yl]amino)-2-(3-methyl-1,2-oxazol-5-yl)ethan-1-ol (pH and temperature not specified in the publication) [Pseudomonas aeruginosa]; 0.000007 mM for (2R)-2-([4-[(5-tert-butyl-1-methyl-1H-pyrazol-3-yl)amino]-1H-pyrazolo[3,4-d]pyrimidin-6-yl]amino)-2-phenylethyl [2-(3-oxopyrazolidin-1-yl)ethyl]carbamate (pH and temperature not specified in the publication) [Pseudomonas aeruginosa]; 0.000008 mM for (2R)-2-([4-[(5-tert-butyl-1-methyl-1H-pyrazol-3-yl)amino]-1H-pyrazolo[3,4-d]pyrimidin-6-yl]amino)-2-(3-chloropyridin-4-yl)ethan-1-ol (pH and temperature not specified in the publication) [Pseudomonas aeruginosa]; 0.000008 mM for (2R)-2-([4-[(5-tert-butyl-1-methyl-1H-pyrazol-3-yl)amino]-1H-pyrazolo[3,4-d]pyrimidin-6-yl]amino)-2-(pyridin-2-yl)ethan-1-ol (pH and temperature not specified in the publication) [Pseudomonas aeruginosa]; 0.000008 mM for (2R)-2-cyclohexyl-2-[(4-[[5-(propan-2-yl)-1H-pyrazol-3-yl]amino]-1H-pyrazolo[3,4-d]pyrimidin-6-yl)amino]ethan-1-ol (pH and temperature not specified in the publication) [Pseudomonas aeruginosa]; 0.000008 mM for (2S)-2-([4-[(5-tert-butyl-1-methyl-1H-pyrazol-3-yl)amino]-1H-pyrazolo[3,4-d]pyrimidin-6-yl]amino)-2-phenylethan-1-ol (pH and temperature not specified in the publication) [Pseudomonas aeruginosa]; 0.000009 mM for (2R)-2-([4-[(5-tert-butyl-1-methyl-1H-pyrazol-3-yl)amino]-1H-pyrazolo[3,4-d]pyrimidin-6-yl]amino)-2-(pyridin-3-yl)ethan-1-ol (pH and temperature not specified in the publication) [Pseudomonas aeruginosa]; 0.00001 mM for (2R)-2-([4-[(5-tert-butyl-1H-pyrazol-3-yl)amino]-1H-pyrazolo[3,4-d]pyrimidin-6-yl]amino)-2-cyclohexylethan-1-ol (pH and temperature not specified in the publication) [Pseudomonas aeruginosa]; 0.000011 mM for (2S)-2-([4-[(5-tert-butyl-1-methyl-1H-pyrazol-3-yl)amino]-1H-pyrazolo[3,4-d]pyrimidin-6-yl]amino)-2-phenylethan-1-ol (pH and temperature not specified in the publication) [Escherichia coli]; 0.000011 mM for 2-([4-[(5-tert-butyl-1-methyl-1H-pyrazol-3-yl)amino]-1H-pyrazolo[3,4-d]pyrimidin-6-yl]amino)-2-(oxan-4-yl)ethan-1-ol (pH and temperature not specified in the publication) [Pseudomonas aeruginosa]; 0.000013 mM for 2-([4-[(5-tert-butyl-1-methyl-1H-pyrazol-3-yl)amino]-1H-pyrazolo[3,4-d]pyrimidin-6-yl]amino)-3-methylbutan-1-ol (pH and temperature not specified in the publication) [Pseudomonas aeruginosa]; 0.000015 mM for (2R)-2-([4-[(5-tert-butyl-1-methyl-1H-pyrazol-3-yl)amino]-1H-pyrazolo[3,4-d]pyrimidin-6-yl]amino)-2-(2-methoxypyridin-4-yl)ethan-1-ol (pH and temperature not specified in the publication) [Escherichia coli]; 0.000021 mM for (2R)-2-([4-[(5-tert-butyl-1-methyl-1H-pyrazol-3-yl)amino]-1H-pyrazolo[3,4-d]pyrimidin-6-yl]amino)-2-(4-methoxyphenyl)ethan-1-ol (pH and temperature not specified in the publication) [Escherichia coli]; 0.00004 mM for (2R)-2-([4-[(5-tert-butyl-1-methyl-1H-pyrazol-3-yl)amino]-1H-pyrazolo[3,4-d]pyrimidin-6-yl]amino)-2-(pyridin-2-yl)ethan-1-ol (pH and temperature not specified in the publication) [Escherichia coli]; 0.00005 mM for (2S)-2-cyclohexyl-2-([4-[(5-cyclopropyl-1H-pyrazol-3-yl)amino]-1H-pyrazolo[3,4-d]pyrimidin-6-yl]amino)ethan-1-ol (pH and temperature not specified in the publication) [Pseudomonas aeruginosa]